Data on one enzyme class from the literature (BRENDA) (part 4 of 5)
Reaction: NAD+ + [protein]-N6-palmitoyl-L-lysine = nicotinamide + [protein]-L-lysine + 2'-O-palmitoyl-ADP ribose

Expression:
- down-regulated (H2O2 treatment significantly reduces Sirt6 protein. Stress-induced downregulation of Sirt6 is likely involved in the pathogenesis of diabetic retinopathy); Homo sapiens [Liu 2014]
- down-regulated (SIRT6 is down-regulated in human glioma tissues); Homo sapiens [Chen 2014]
- down-regulated (decline of SIRT6 expression when bladder cancer progresses from stage T2 to stage T4); Homo sapiens [Wu 2014]
- down-regulated (enzyme expression is significantly reduced in human ovarian cancer tissues compared to the normal tissues); Homo sapiens [Zhang 2015]
- down-regulated (high-glucose causes Sirt6 and p-AMPK downregulation in podocytes. High-glucose conditions decrease Sirt6 expression levels significantly); Homo sapiens [Fan 2019]
- down-regulated (high-glucose conditions decrease Sirt6 expression levels significantly); Mus musculus [Fan 2019]
- down-regulated (in Hep-G2 cells, doxorubicin treatment results in significant increases in SIRT1 and SIRT4 mRNA expression and downregulation of SIRT6 mRNA level by 36 h); Homo sapiens [Hu 2018]
- down-regulated (in cortical and hippocampal neurons SIRT6 is downregulated during maturation in vitro, reaching the lowest expression at 11 days in vitro); Mus musculus [Cardinale 2015]
- down-regulated (minute cholesterol crystals significantly suppress SIRT6 expression in endothelial cells); Homo sapiens, Mus musculus [Jin 2020]
- down-regulated (several factors regulate the expression of the SIRT6 gene. PARP1 may inhibit the expression of SIRT6, and the presence of PJ-34, a PARP1 inhibitor, results in enhanced mRNA level of nuclear SIRT6. A role for the transcription factor E2F1 as an enhancer of glycolysis and inhibitor of the expression of SIRT6. E2F1 directly binds the SIRT6 promoter and suppresses SIRT6 promoter activity under both normoxic and hypoxic culture conditions. In embryos and neural stem cells, SIRT6 expression becomes suppressed by maternal diabetes in vivo or high glucose in vitro through oxidative stress); Mus musculus [Chang 2020]
- down-regulated (several factors regulate the expression of the SIRT6 gene. PARP1 may inhibit the expression of SIRT6, and the presence of PJ-34, a PARP1 inhibitor, results in enhanced mRNA level of nuclear SIRT6. A role for the transcription factor E2F1 as an enhancer of glycolysis and inhibitor of the expression of SIRT6. E2F1 directly binds the SIRT6 promoter and suppresses SIRT6 promoter activity under both normoxic and hypoxic culture conditions. In neural stem cells, SIRT6 expression becomes suppressed by maternal diabetes in vivo or high glucose in vitro through oxidative stress); Homo sapiens [Chang 2020]
- up-regulated (SIRT6 expression is upregulated under pathologic conditions in angiotensin II-stimulated cardiac fibroblasts and in myocardium of rat subjected to abdominal aortic constriction surgery); Rattus norvegicus [Tian 2015]
- up-regulated (SIRT6 is upregulated in squamous cell carcinoma); Homo sapiens [Ming 2014]
- up-regulated (during mitosis, the Sirt6 expression level is increased); Homo sapiens [Ardestani 2012]
- up-regulated (enzyme expression in HCC cells is upregulated by transforming growth factor-beta1, H2O2, and HOCl); Homo sapiens [Feng 2015]
- up-regulated (inhibition of SIRT5 significantly promotes SIRT6 expression); Bos taurus [Hong 2020]
- up-regulated (several factors regulate the expression of the SIRT6 gene. Notably, in a tumor-suppressing pathway, c-FOS binds to an AP-1 binding site (TAAGTCA) at the SIRT6 promoter, activating SIRT6 gene expression. In addition to the positive regulators of SIRT6, various chromatin factors negatively control the gene expression of SIRT6. presence of PJ-34, a PARP1 inhibitor, results in enhanced mRNA level of nuclear SIRT6); Homo sapiens, Mus musculus [Chang 2020]

Localisation:
- chromatin; Homo sapiens [Gao 2018]
- cytoplasmic stress granule (SIRT6 translocates into the cytoplasm under stress and regulates formation as well as disassembly of stress granules); Mus musculus [Jedrusik-Bode 2013]
- intracellular; Homo sapiens [Sociali 2019a]
- mitochondrion; Homo sapiens, Mus musculus [Fan 2019]
- mitotic spindle (Sirt6 partially colocalizes with mitotic spindles); Homo sapiens [Ardestani 2012]
- nucleolus (Sirt6 is enriched in the nucleolus in the G1 phase of the cell cycle, while S phase nucleoli are almost entirely free of Sirt6); Homo sapiens [Ardestani 2012]
- nucleosome; Homo sapiens [You 2017]
- nucleosome (SIRT6 activity is nucleosome dependent, and suggest that its binding to the nucleosome might convert it into an active structure); Homo sapiens [Gil 2013]
- nucleus; Homo sapiens, Mus musculus [You 2017, Kaluski 2017, Pan 2016, Jin 2020, Sociali 2019a, Klein 2020, Chang 2020, Gao 2018]
- nucleus (SIRT6 and Per2 co-localize in the nucleus); Mus musculus [Sun 2019]
- nucleus (during interphase, Sirt6 is mostly localized to the nucleus); Homo sapiens [Ardestani 2012]

Source tissue:
- SIRT6 and PP2A regulatory subunit (PPP2AR1A, the main Tau phosphatase) expression are positively correlated in normal brains, but this correlation is lost in Alzheimer's disease brains; Homo sapiens [Kaluski 2017]
- SIRT6 expression levels regulate NAD+ levels in different organs; Homo sapiens [Sociali 2019a]
- SIRT6 promoted HCC metastasis, expression analysis in HCC cell lines, overview. SIRT6 expression is significantly increased. SIRT6 is also upregulated in Hep3B and LO2 cells; Homo sapiens [Cai 2020]
- Sirt6 expression and Sirt6-wild-type-1 colocalization is suppressed in the glomeruli of patients with diabetic nephropathy (DN); Homo sapiens [Fan 2019]
- Sirt6 expression is reduced in the kidney of streptozotocin(STZ)-induced diabetic mice; Mus musculus [Fan 2019]
- most of the melanoma cell lines exhibit significantly higher expression of SIRT6 protein and mRNA as assessed by immunoblot and RT-qPCR analyses, respectively; Homo sapiens [Garcia-Peterson 2017]
- 5637 cell; Homo sapiens [Wu 2014]
- A-375 cell; Homo sapiens [Garcia-Peterson 2017]
- adipose tissue; Bos taurus [Hong 2020]
- artery; Mus musculus [Jin 2020]
- astrocyte; Homo sapiens [Harlan 2019]
- BEL-7402 cell; Homo sapiens [Cai 2020]
- bladder transitional cell carcinoma cell line (muscle invasive urothelial carcinoma of the bladder. Decline of SIRT6 expression when bladder cancer progresses from stage T2 to stage T4); Homo sapiens [Wu 2014]
- brain; Homo sapiens, Mus musculus [Chen 2014, Kaluski 2017]
- brain (SIRT6 is highly expressed in human brains but reduced in Alzheimer's disease patients, SIRT6 mRNA and protein levels are reduced in patients with Alzheimer's disease in temporal cortex and hippocampus); Homo sapiens [Kaluski 2017]
- brain (highly expressed in cortical and hippocampal regions and enriched in the synaptosomal membrane fraction); Mus musculus [Cardinale 2015]
- BxPC-3 cell; Homo sapiens [Sociali 2019a]
- C2C12 cell; Mus musculus [Cui 2017, Samant 2017]
- carcinoma cell; Homo sapiens [Sociali 2019a]
- cardiac fibroblast; Rattus norvegicus [Tian 2015]
- cardiac muscle fiber; Homo sapiens, Mus musculus [Ferrer 2018, Fan 2019, Samant 2017]
- cardiomyocyte; Mus musculus [Maksin-Matveev 2015]
- embryo; Mus musculus [Chang 2020]
- embryoid body; Homo sapiens [Ferrer 2018]
- embryonic fibroblast; Mus musculus [Jedrusik-Bode 2013]
- embryonic fibroblast (MEF cells); Mus musculus [Sun 2019]
- embryonic stem cell; Mus musculus, Homo sapiens [Etchegaray 2015, Pan 2016, Ferrer 2018]
- endothelial cell; Homo sapiens, Mus musculus [Jin 2020]
- endothelium; Homo sapiens, Mus musculus [Jin 2020]
- G-361 cell; Homo sapiens [Garcia-Peterson 2017]
- gastrocnemius; Mus musculus [Cui 2017]
- glioma cell (SIRT6 is down-regulated in human glioma tissues); Homo sapiens [Chen 2014]
- HCCLM-3 cell; Homo sapiens [Cai 2020]
- heart; Mus musculus, Homo sapiens [Maksin-Matveev 2015, Jin 2020, Samant 2017]
- HEK-293 cell; Homo sapiens [Klein 2020]
- HeLa cell; Homo sapiens [Ardestani 2012, You 2017]
- HEP-3B cell; Homo sapiens [Cai 2020]
- Hep-G2 cell; Homo sapiens [Feng 2015, Sociali 2019a, Hu 2018]
- hepatocellular carcinoma cell; Homo sapiens [Feng 2015]
- hepatocyte; Homo sapiens [Han 2019]
- hepatoma cell; Homo sapiens [Hu 2018]
- hepatoma cell (HCC cell, SIRT6 upregulation is quite prevalent in HCC tissues and closely correlated with worse overall survival, disease-relapse free survival, and HCC metastasis); Homo sapiens [Cai 2020]
- hepatoma cell (increased SIRT6 expression in HCC, SIRT6 expression pattern and its association with HCC metastasis, overview); Homo sapiens [Han 2019]
- hippocampus; Homo sapiens [Kaluski 2017]
- HL-7702 cell; Homo sapiens [Cai 2020, Han 2019]
- HS-294T cell; Homo sapiens [Garcia-Peterson 2017]
- Huh-7 cell; Homo sapiens [Feng 2015, Hu 2018]
- HUVEC cell; Homo sapiens [Liu 2014, Jin 2020]
- keratinocyte (epidermal); Homo sapiens [Ming 2014]
- kidney; Mus musculus, Homo sapiens [Jin 2020, Sociali 2019a, Fan 2019]
- liver; Mus musculus, Homo sapiens [Jin 2020, Sociali 2019a, Cai 2020, Han 2019, Hu 2018]
- lung; Mus musculus, Homo sapiens [Jin 2020, Sociali 2019a]
- lung (fetal); Homo sapiens [Zhang 2019]
- MCF-7 cell; Homo sapiens [Sociali 2019a, Sociali 2019b]
- MEF cell; Homo sapiens [Gao 2018]
- melanocyte; Homo sapiens [Garcia-Peterson 2017]
- melanoma cell (overexpression of SIRT6 in human melanoma tissues); Homo sapiens [Garcia-Peterson 2017]
- mesenchymal stem cell; Homo sapiens [Pan 2016]
- MHCC-97H cell; Homo sapiens [Cai 2020]
- MHCC97-L cell; Homo sapiens [Cai 2020]
- multiple myeloma cell (high expression); Homo sapiens [Cea 2016]
- muscle fibre; Mus musculus, Homo sapiens [Cui 2017, Samant 2017]
- myoblast; Mus musculus [Cui 2017]
- myofibroblast (lung, level of SIRT6 in in vitro model of myofibroblast differentiation, overview); Homo sapiens [Zhang 2019]
- neural stem cell; Homo sapiens, Mus musculus [Chang 2020]
- neuron; Homo sapiens, Mus musculus [Kaluski 2017]
- ovarian cancer cell; Homo sapiens [Zhang 2015]
- OVCAR-3 cell; Homo sapiens [Zhang 2015]
- pancreas; Homo sapiens [Sociali 2019a]
- podocyte; Homo sapiens [Fan 2019]
- podocyte (a dramatic reduction in Sirt6 is detected in the podocytes in diabetic mice relative to those in control mice); Mus musculus [Fan 2019]
- preadipocyte (SIRT6 expression pattern analysis during bovine preadipocyte differentiation, overview); Bos taurus [Hong 2020]
- retina (SIRT6 is highly expressed in the retina, controlling levels of histone H3K9 and H3K56 acetylation); Homo sapiens [Silberman 2014]
- retinal microvascular endothelial cell; Homo sapiens [Hu 2015]
- SH-SY5Y cell; Homo sapiens [Kaluski 2017]
- SK-MEL-2 cell; Homo sapiens [Garcia-Peterson 2017]
- SK-MEL-28 cell; Homo sapiens [Garcia-Peterson 2017]
- skeletal muscle; Mus musculus, Homo sapiens [Cui 2017, Fan 2019, Samant 2017]
- skin; Mus musculus, Homo sapiens [Ming 2014, Garcia-Peterson 2017]
- skin (sun-protected normal skin); Homo sapiens [Ming 2014]
- SKOV-3 cell; Homo sapiens [Zhang 2015]
- soleus; Mus musculus [Cui 2017]
- spinal cord; Homo sapiens [Harlan 2019]
- spleen; Mus musculus, Homo sapiens [Jin 2020, Sociali 2019a]
- squamous cell carcinoma cell; Homo sapiens [Ming 2014]
- temporal lobe; Homo sapiens [Kaluski 2017]
- THP-1 cell; Homo sapiens [Sociali 2019b]
- UM-UC-3 cell; Homo sapiens [Wu 2014]
- umbilical vein endothelial cell; Homo sapiens [Jin 2020]
- vascular endothelial cell; Homo sapiens, Mus musculus [Jin 2020]
- white adipose tissue; Homo sapiens [Sociali 2019a]
- WM-115 cell; Homo sapiens [Garcia-Peterson 2017]
- WM-35 cell; Homo sapiens [Garcia-Peterson 2017]
- WM-451Lu cell; Homo sapiens [Garcia-Peterson 2017]

Post-translational modification:
- SIRT6 SUMOylation appears to specifically regulate SIRT6 deacetylation on H3K56 but not H3K9; Homo sapiens, Mus musculus [Chang 2020]
- lipoprotein (myristic acid is a competitive inhibitor of SIRT6 demyristoylation); Homo sapiens [Klein 2020]
- nitrosylation (tyrosine 257 in sirtuin 6 is nitrated after 3-morpholinosydnonimine treatment); Homo sapiens [Hu 2015]

Variants:
- SIRT6 overexpression abrogates the toxicity of primary astrocytes expressing ALS-linked mutant SOD1 G93A. SIRT6 plays a central role in the protection conferred by enhancing NAD+ availability in hSOD1G93A astrocytes; Homo sapiens [Harlan 2019]
- construction of the interfering adenovirus vector, specific short hairpin RNA (shRNA) for the bovine SIRT6 gene are designed, usage of shRNA-399 for SIRT6 gene silencing; Bos taurus [Hong 2020]
- enzyme knockout by SIRT6 siRNA expression. SIRT6 overexpression in hepatocellular carcinoma cells reduces E-cadherin levels; Homo sapiens [Cai 2020]
- generation of SIRT6 knockout MEF cells which exhibit an increased basal level of mobility compared to that in wild-type cells before damage. But the cells do not show the damage-induced increase in total movement after damage; Homo sapiens [Gao 2018]
- generation of SIRT6 knockout human mesenchymal stem cells (hMSCs) by targeted gene editing. For generation of SIRT6-deficient human embryonic stem cells (hESCs), the exon 1 of SIRT6 gene is removed in hESCs by a transcription activator-like effector nuclease. SIRT6-deficient hMSCs exhibit accelerated functional decay, a feature distinct from typical premature cellular senescence. Rather than compromised chromosomal stability, SIRT6-null hMSCs are predominately characterized by dysregulated redox metabolism and increased sensitivity to the oxidative stress. SIRT6 forms a protein complex with both nuclear factor erythroid 2-related factor 2 (NRF2) and RNA polymerase II, which is required for the transactivation of NRF2-regulated antioxidant genes, including heme oxygenase 1 (HO-1). Phenotype, overview; Homo sapiens [Pan 2016]
- generation of SIRT6-overexpressing human umbilical vein endothelial cells (HUVECS), significantly fewer THP-1 cells adher to SIRT6-overexpressing HUVECs exposed to minute CCs compared to control HUVECs; Homo sapiens [Jin 2020]
- generation of SIRT6KO cells from SH-SY5Y cells; Homo sapiens [Kaluski 2017]
- generation of brS6KO mice, phenotype, overview. Brains of brS6KO mice are significantly smaller, but otherwise structurally normal. brS6KO mice exhibit increased signs of DNA damage, marked by increased levels of ATM and H2AX phosphorylation, increased H3K56ac, and reduced SNF2H recruitment to chromatin. A significant increase in apoptotic cells in the cortex is observed, as determined by TUNEL staining in young mice (3-4 month old). SIRT6-deficient brains have increased signs of DNA damage and cell death. Behavioral defects of brS6KO mice, overview. SIRT6 deletion markedly decreases non-associative (OF) and associative (CFC) learning. SIRT6KO cells are more sensitive to apoptosis, prevented by GSK3 or ATM inhibition; Mus musculus [Kaluski 2017]
- generation of endothelium-specific SIRT6 knockout mice (Tie2-Cre/SIRT6flox/flox, defined as ecSIRT6-/-). Analysis of the effect of endothelium-specific SIRT6 depletion on hyperlipidemic mice; Mus musculus [Jin 2020]
- generation of muscle-specific knockout mice SIRT6M -/- and effects of different diets, phenotypes, detailed overview; Mus musculus [Cui 2017]
- knockdown of SIRT6 in HepG2 cells; Homo sapiens [Sociali 2019a]
- lentiviral short hairpin RNA-mediated knockdown of SIRT6 in A-375 and Hs 294T human melanoma cells significantly decreased cell growth, viability, and colony formation, induced G1-phase arrest and increased senescence-associated beta-galactosidase staining. SIRT6 knockdown in A375 cells causes significant modulation in several genes and/or proteins, i.e. it decreases in AKT1, ATG12, ATG3, ATG7, BAK1, BCL2L1, CLN3, CTSB, CTSS, DRAM2, HSP90AA1, IRGM, NPC1, SQSTM1, TNF, and BECN1 expression and increases in GAA, ATG10 expression; Homo sapiens [Garcia-Peterson 2017]
- overexpression of SIRT6 in HFL1 cells infected with an adenoviral vector encoding SIRT6 or knockdown by an adenoviral vector encoding SIRT6 short hairpin RNA; Homo sapiens [Zhang 2019]
- specific downregulation of histone deacetylase sirtuin 6 (SIRT6), overexpression of SIRT6. In Hep-G2 cells, doxorubicin treatment results in significant increases in SIRT1 and SIRT4 mRNA expression and downregulation of SIRT6 mRNA level by 36 h; Homo sapiens [Hu 2018]
- D63H (naturally occuring mutation in SIRT6, the homozygous inactivating mutation of histone deacetylase SIRT6 results in severe congenital anomalies and perinatal lethality in four affected fetuses, it causes human perinatal lethality, missense mutation SIRT6 p.D63H in affected fetal amniocytes. SIRT6 D63H mutant mESCs fail to form EBs and retain pluripotent gene expression. The amino acid change at Asp63 to a histidine results in virtually complete loss of H3K9 deacetylase and demyristoylase functions. Asp63 is located in the NAD+-binding pocket, forming hydrogen bonds with neighboring amino acids and thus providing structure to the NAD+-binding loop); Homo sapiens [Ferrer 2018]
- D63H (naturally occuring mutation in SIRT6, the homozygous inactivating mutation of histone deacetylase SIRT6. Asp63 is located in the NAD+-binding pocket, forming hydrogen bonds with neighboring amino acids and thus providing structure to the NAD+-binding loop); Mus musculus [Ferrer 2018]
- G60A (inactive); Mus musculus [Hwang 2015]
- G60A (the SIRT6 G60A mutant retains an efficient defatty-acylase activity, but has significantly decreased deacetylase activity); Homo sapiens [Sociali 2019b]
- G60A (the mutant is a lysine defatty acylase in vitro with substantially decreased deacetylase activity in vitro and no detectable deacetylase activity in cells); Homo sapiens [Zhang 2016]
- H131Y (the mutant enzyme can still bind NAD+ but has a decreased ability to bind ADP-ribose); Homo sapiens [Pan 2011]
- H133Y (a catalytically inactive mutant of SIRT6, the acetylation level of PER2 is significantly increased in SIRT6-KO HEK293 cells compared to wild-type); Mus musculus [Sun 2019]
- H133Y (catalytically inactive SIRT6 mutant, the SIRT6 H133Y mutant without histone deacetylase activity fails to inhibit phosphorylation and nuclear translocation of Smad2); Homo sapiens [Zhang 2019]
- H133Y (inactive); Homo sapiens [Zhang 2016, Tasselli 2016]
- H133Y (inactive enzyme mutant); Homo sapiens [Pan 2016]
- H133Y (when human Sirt6 wild-type enzyme is overexpressed in Sirt6 KO MEF cells, tumor necrosis factor alpha has lower fatty acylation level than tumor necrosis factor alpha from cells without overexpression of human Sirt6, while overexpression of human Sirt6 H133Y catalytic mutant does not have much effect on tumor necrosis factor alpha fatty acylation); Homo sapiens [Jiang 2013]
- K160A (site-directed mutagenesis, the mutant's activability is similar compared to the wild-type enzyme); Homo sapiens [Klein 2020]
- K81A (site-directed mutagenesis, the activability of the mutant is only slightly reduced compared to the wild-type enzyme); Homo sapiens [Klein 2020]
- M70R (further decrease in nicotinamide sensitivity compared to wild-type); Archaeoglobus fulgidus [Fischer 2012]
- R65A (site-directed mutagenesis, the SIRT6 variant cannot be stimulated toward deacetylation by activator compounds. The R65A variant is similarly deficient in the ability to display enhanced catalysis with myristoylated substrates, suggesting that common catalytic steps are hampered); Homo sapiens [Klein 2020]
- R65A (the mutant shows only ADP-ribosyltransferase activity but no deacetylase activity); Homo sapiens [Zhang 2016]
- R76A (site-directed mutagenesis, the activability of the mutant is only slightly reduced compared to the wild-type enzyme); Homo sapiens [Klein 2020]
- S56Y (inactive); Homo sapiens [Zhang 2016]
- Y12F (the mutant exhibits deacetylase activity similar to that of the wild type enzyme); Homo sapiens [Hu 2015]
- Y148F (the mutant shows 57% decrease of activity compared to the wild type enzyme); Homo sapiens [Hu 2015]
- Y257F (the mutant shows 73% decrease of activity compared to the wild type enzyme); Homo sapiens [Hu 2015]
- Y5F (the mutant exhibits deacetylase activity similar to that of the wild type enzyme); Homo sapiens [Hu 2015]

Subunits:
- x * 30000, SDS-PAGE; Plasmodium falciparum [Merrick 2007]
- x * 42000, SDS-PAGE; Homo sapiens [Cea 2016]

Molecular weight:
- 30000 Da (x * 30000, SDS-PAGE); Plasmodium falciparum [Merrick 2007]
- 42000 Da (x * 42000, SDS-PAGE); Homo sapiens [Cea 2016]

pH optimum:
- 7.4 (assay at); Homo sapiens [Sociali 2019b]
- 7.5 (assay at); Homo sapiens [You 2017, Klein 2020, You 2018]
- 7.8 (assay at); Archaeoglobus fulgidus [Fischer 2012]
- 8 (assay at); Plasmodium falciparum, Homo sapiens, Archaeoglobus fulgidus [Zhu 2012, Jiang 2013, Ringel 2014]

Enzyme: EC 2.3.1.B41: protein-long-chain fatty-acyl-lysine deacylase (NAD+).

References:
[Zhu 2012] Zhu, A.Y.; Zhou, Y.; Khan, S.; Deitsch, K.W.; Hao, Q.; Lin, H. Plasmodium falciparum Sir2A preferentially hydrolyzes medium and long chain fatty acyl lysine (2012), ACS Chem. Biol., 7, 155-159.
[Chen 2014] Chen, X.; Hao, B.; Liu, Y.; Dai, D.; Han, G.; Li, Y.; Wu, X.; Zhou, X.; Yue, Z.; Wang, L.; Cao, Y.; Liu, J. The histone deacetylase SIRT6 suppresses the expression of the RNA-binding protein PCBP2 in glioma (2014), Biochem. Biophys. Res. Commun., 446, 364-369.
[Liu 2014] Liu, R.; Liu, H.; Ha, Y.; Tilton, R.G.; Zhang, W. Oxidative stress induces endothelial cell senescence via downregulation of Sirt6 (2014), Biomed Res. Int., 2014, 902842.
[Ming 2014] Ming, M.; Han, W.; Zhao, B.; Sundaresan, N.R.; Deng, C.X.; Gupta, M.P.; He, Y.Y. SIRT6 promotes COX-2 expression and acts as an oncogene in skin cancer (2014), Cancer Res., 74, 5925-5933.
[Merrick 2007] Merrick, C.J.; Duraisingh, M.T. Plasmodium falciparum Sir2: an unusual sirtuin with dual histone deacetylase and ADP-ribosyltransferase activity (2007), Eukaryot. Cell, 6, 2081-291.
[Wu 2014] Wu, M.; Dickinson, S.I.; Wang, X.; Zhang, J. Expression and function of SIRT6 in muscle invasive urothelial carcinoma of the bladder (2014), Int. J. Clin. Exp. Pathol., 7, 6504-6513.
[Pan 2011] Pan, P.W.; Feldman, J.L.; Devries, M.K.; Dong, A.; Edwards, A.M.; Denu, J.M. Structure and biochemical functions of SIRT6 (2011), J. Biol. Chem., 286, 14575-14587.
[Jedrusik-Bode 2013] Jedrusik-Bode, M.; Studencka, M.; Smolka, C.; Baumann, T.; Schmidt, H.; Kampf, J.; Paap, F.; Martin, S.; Tazi, J.; Müller, K.M.; Krüger, M.; Braun, T.; Bober, E. The sirtuin SIRT6 regulates stress granule formation in C. elegans and mammals (2013), J. Cell Sci., 126, 5166-5177.
[Jiang 2013] Jiang, H.; Khan, S.; Wang, Y.; Charron, G.; He, B.; Sebastian, C.; Du, J.; Kim, R.; Ge, E.; Mostoslavsky, R.; Hang, H.C.; Hao, Q.; Lin, H. SIRT6 regulates TNF-alpha secretion through hydrolysis of long-chain fatty acyl lysine (2013), Nature, 496, 110-113.
[Cardinale 2015] Cardinale, A.; de Stefano, M.C.; Mollinari, C.; Racaniello, M.; Garaci, E.; Merlo, D. Biochemical characterization of sirtuin 6 in the brain and its involvement in oxidative stress response (2015), Neurochem. Res., 40, 59-69.
[Gil 2013] Gil, R.; Barth, S.; Kanfi, Y.; Cohen, H.Y. SIRT6 exhibits nucleosome-dependent deacetylase activity (2013), Nucleic Acids Res., 41, 8537-8545.
[Ardestani 2012] Ardestani, P.M.; Liang, F. Sub-cellular localization, expression and functions of Sirt6 during the cell cycle in HeLa cells (2012), Nucleus, 3, 442-451.
[Fischer 2012] Fischer, F.; Gertz, M.; Suenkel, B.; Lakshminarasimhan, M.; Schutkowski, M.; Steegborn, C. Sirt5 deacylation activities show differential sensitivities to nicotinamide inhibition (2012), PLoS One, 7, e45098.
[Silberman 2014] Silberman, D.M.; Ross, K.; Sande, P.H.; Kubota, S.; Ramaswamy, S.; Apte, R.S.; Mostoslavsky, R.; PLoS One 9, e98831 (2014) SIRT6 is required for normal retinal function
[Ringel 2014] Ringel, A.E.; Roman, C.; Wolberger, C. Alternate deacylating specificities of the archaeal sirtuins Sir2Af1 and Sir2Af2 (2014), Protein Sci., 23, 1686-1697.
[Cea 2016] Cea, M.; Cagnetta, A.; Adamia, S.; Acharya, C.; Tai, Y.T.; Fulciniti, M.; Ohguchi, H.; Munshi, A.; Acharya, P.; Bhasin, M.K.; Zhong, L.; Carrasco, R.; Monacelli, F.; Ballestrero, A.; Richardson, P.; Gobbi, M.; Lemoli, R.M.; Munshi, N.; Hideshima, T.; Nencioni, A.; Chauhan, D.; Anderson, K.C. Evidence for a role of the histone deacetylase SIRT6 in DNA damage response of multiple myeloma cells (2016), Blood, 127, 1138-1150.
[Hwang 2015] Hwang, B.J.; Jin, J.; Gao, Y.; Shi, G.; Madabushi, A.; Yan, A.; Guan, X.; Zalzman, M.; Nakajima, S.; Lan, L.; Lu, A.L. SIRT6 protein deacetylase interacts with MYH DNA glycosylase, APE1 endonuclease, and Rad9-Rad1-Hus1 checkpoint clamp (2015), BMC Mol. Biol., 16, 12.
[Feng 2015] Feng, X.X.; Luo, J.; Liu, M.; Yan, W.; Zhou, Z.Z.; Xia, Y.J.; Tu, W.; Li, P.Y.; Feng, Z.H.; Tian, D.A. Sirtuin 6 promotes transforming growth factor-beta1/H2O2/HOCl-mediated enhancement of hepatocellular carcinoma cell tumorigenicity by suppressing cellular senescence (2015), Cancer Sci., 106, 559-566.
[Zhang 2015] Zhang, J.; Yin, X.J.; Xu, C.J.; Ning, Y.X.; Chen, M.; Zhang, H.; Chen, S.F.; Yao, L.Q. The histone deacetylase SIRT6 inhibits ovarian cancer cell proliferation via down-regulation of Notch 3 expression (2015), Eur. Rev. Med. Pharmacol. Sci., 19, 818-824.
[Maksin-Matveev 2015] Maksin-Matveev, A.; Kanfi, Y.; Hochhauser, E.; Isak, A.; Cohen, H.Y.; Shainberg, A. Sirtuin 6 protects the heart from hypoxic damage (2015), Exp. Cell Res., 330, 81-90.
[Hu 2015] Hu, S.; Liu, H.; Ha, Y.; Luo, X.; Motamedi, M.; Gupta, M.P.; Ma, J.X.; Tilton, R.G.; Zhang, W. Posttranslational modification of Sirt6 activity by peroxynitrite (2015), Free Radic. Biol. Med., 79, 176-185.
[Etchegaray 2015] Etchegaray, J.P.; Chavez, L.; Huang, Y.; Ross, K.N.; Choi, J.; Martinez-Pastor, B.; Walsh, R.M.; Sommer, C.A.; Lienhard, M.; Gladden, A.; Kugel, S.; Silberman, D.M.; Ramaswamy, S.; Mostoslavsky, G.; Hochedlinger, K.; Goren, A.; Rao, A.; Mostoslavsky, R. The histone deacetylase SIRT6 controls embryonic stem cell fate via TET-mediated production of 5-hydroxymethylcytosine (2015), Nat. Cell Biol., 17, 545-557.
[Zhang 2016] Zhang, X.; Khan, S.; Jiang, H.; Antonyak, M.A.; Chen, X.; Spiegelman, N.A.; Shrimp, J.H.; Cerione, R.A.; Lin, H. Identifying the functional contribution of the defatty-acylase activity of SIRT6 (2016), Nat. Chem. Biol., 12, 614-620.
[Tasselli 2016] Tasselli, L.; Xi, Y.; Zheng, W.; Tennen, R.I.; Odrowaz, Z.; Simeoni, F.; Li, W.; Chua, K.F. SIRT6 deacetylates H3K18Ac at pericentric chromatin to prevent mitotic errors and cellular senescence (2016), Nat. Struct. Mol. Biol., 23, 434-440.
[Tian 2015] Tian, K.; Liu, Z.; Wang, J.; Xu, S.; You, T.; Liu, P. Sirtuin-6 inhibits cardiac fibroblasts differentiation into myofibroblasts via inactivation of nuclear factor kappaB signaling (2015), Transl. Res., 165, 374-386.
[Cui 2017] Cui, X.; Yao, L.; Yang, X.; Gao, Y.; Fang, F.; Zhang, J.; Wang, Q.; Chang, Y. SIRT6 regulates metabolic homeostasis in skeletal muscle through activation of AMPK (2017), Am. J. Physiol. Endocrinol. Metab., 313, E493-E505 .
[You 2017] You, W.; Rotili, D.; Li, T.M.; Kambach, C.; Meleshin, M.; Schutkowski, M.; Chua, K.F.; Mai, A.; Steegborn, C. Structural basis of sirtuin 6 activation by synthetic small molecules (2017), Angew. Chem. Int. Ed. Engl., 56, 1007-1011 .
[Hong 2020] Hong, J.; Mei, C.; Abbas Raza, S.; Khan, R.; Cheng, G.; Zan, L. SIRT6 cooperates with SIRT5 to regulate bovine preadipocyte differentiation and lipid metabolism via the AMPKalpha signaling pathway (2020), Arch. Biochem. Biophys., 681, 108260 .
[Sun 2019] Sun, S.; Liu, Z.; Feng, Y.; Shi, L.; Cao, X.; Cai, Y.; Liu, B. Sirt6 deacetylase activity regulates circadian rhythms via Per2 (2019), Biochem. Biophys. Res. Commun., 511, 234-238 .
[Kaluski 2017] Kaluski, S.; Portillo, M.; Besnard, A.; Stein, D.; Einav, M.; Zhong, L.; Ueberham, U.; Arendt, T.; Mostoslavsky, R.; Sahay, A.; Toiber, D. Neuroprotective functions for the histone deacetylase SIRT6 (2017), Cell Rep., 18, 3052-3062 .
[Pan 2016] Pan, H.; Guan, Di; Liu, X.; Li, J.; Wang, L.; Wu5, J.; Zhou1, J.; Zhang, W.; Ren, R.; Zhang, W.; Li, Y.; Yang, J.; Hao, Y.; Yuan, T.; Yuan, G.; Wang, H.; Ju, Z.; Mao, Z.; Li, J.; Qu, J.; Tang, F.; Liu, G.-H. SIRT6 safeguards human mesenchymal stem cells from oxidative stress by coactivating NRF2 (2016), Cell Res., 26, 190-205 .
[Jin 2020] Jin, Z.; Xiao, Y.; Yao, F.; Wang, B.; Zheng, Z.; Gao, H.; Lv, X.; Chen, L.; He, Y.; Wang, W.; Lin, R. SIRT6 inhibits cholesterol crystal-induced vascular endothelial dysfunction via Nrf2 activation (2020), Exp. Cell Res., 387, 111744 .
[Sociali 2019a] Sociali, G.; Grozio, A.; Caffa, I.; Schuster, S.; Becherini, P.; Damonte, P.; Sturla, L.; Fresia, C.; Passalacqua, M.; Mazzola, F.; Raffaelli, N.; Garten, A.; Kiess, W.; Cea, M.; Nencioni, A.; Bruzzone, S. SIRT6 deacetylase activity regulates NAMPT activity and NAD(P)(H) pools in cancer cells (2019), FASEB J., 33, 3704-3717 .
[Harlan 2019] Harlan, B.; Pehar, M.; Killoy, K.; Vargas, M. Enhanced SIRT6 activity abrogates the neurotoxic phenotype of astrocytes expressing ALS-linked mutant SOD1 (2019), FASEB J., 33, 7084-7091 .
[Garcia-Peterson 2017] Garcia-Peterson, L.; Ndiaye, M.; Singh, C.; Chhabra, G.; Huang, W.; Ahmad, N. SIRT6 histone deacetylase functions as a potential oncogene in human melanoma (2017), Genes Cancer, 8, 701-712 .
[Ferrer 2018] Ferrer, C.; Alders, M.; Postma, A.; Park, S.; Klein, M.; Cetinbas, M.; Pajkrt, E.; Glas, A.; van Koningsbruggen, S.; Christoffels, V.; Mannens, M.; Knegt, L.; Etchegaray, J.; Sadreyev, R.; Denu, J.; Mostoslavsky, G.; van Maarle, M.; Mostoslavsky, R. An inactivating mutation in the histone deacetylase SIRT6 causes human perinatal lethality (2018), Genes Dev., 32, 373-388 .
[Fan 2019] Fan, Y.; Yang, Q.; Yang, Y.; Gao, Z.; Ma, Y.; Zhang, L.; Liang, W.; Ding, G. Sirt6 suppresses high glucose-induced mitochondrial dysfunction and apoptosis in podocytes through AMPK activation (2019), Int. J. Biol. Sci., 15, 701-713 .
[Klein 2020] Klein, M.A.; Liu, C.; Kuznetsov, V.I.; Feltenberger, J.B.; Tang, W.; Denu, J.M. Mechanism of activation for the sirtuin 6 protein deacylase (2020), J. Biol. Chem., 295, 1385-1399 .
[Zhang 2019] Zhang, Q.; Tu, W.; Tian, K.; Han, L.; Wang, Q.; Chen, P.; Zhou, X. Sirtuin 6 inhibits myofibroblast differentiation via inactivating transforming growth factor-beta1/Smad2 and nuclear factor-kappaB signaling pathways in human fetal lung fibroblasts (2019), J. Cell. Biochem., 120, 93-104 .
[You 2018] You, W.; Steegborn, C. Structural basis of sirtuin 6 inhibition by the hydroxamate trichostatin A implications for protein deacylase drug development (2018), J. Med. Chem., 61, 10922-10928 .
[Cai 2020] Cai, J.; Liu, Z.; Huang, X.; Shu, S.; Hu, X.; Zheng, M.; Tang, C.; Liu, Y.; Chen, G.; Sun, L.; Liu, H.; Liu, F.; Cheng, J.; Dong, Z. The deacetylase sirtuin 6 protects against kidney fibrosis by epigenetically blocking beta-catenin targetgene expression (2020), Kidney Int., 97, 106-118 .
[Han 2019] Han, L.; Jia, L.; Wu, F.; Huang, C. Sirtuin6 (SIRT6) promotes the EMT of hepatocellular carcinoma by stimulating autophagic degradation of E-cadherin (2019), Mol. Cancer Res., 17, 2267-2280 .
[Sociali 2019b] Sociali, G.; Liessi, N.; Grozio, A.; Caffa, I.; Parenti, M.; Ravera, S.; Tasso, B.; Benzi, A.; Nencioni, A.; Del Rio, A.; Robina, I.; Millo, E.; Bruzzone, S. Differential modulation of SIRT6 deacetylase and deacylase activities by lysine-based small molecules (2019), Mol. Divers., 24, 655-671 .
[Hu 2018] Hu, J.; Deng, F.; Hu, X.; Zhang, W.; Zeng, X.; Tian, X. Histone deacetylase SIRT6 regulates chemosensitivity in liver cancer cells via modulation of FOXO3 activity (2018), Oncol. Rep., 40, 3635-3644 .
[Chang 2020] Chang, A.; Ferrer, C.; Mostoslavsky, R. SIRT6, a mammalian deacylase with multitasking abilities (2020), Physiol. Rev., 100, 145-169 .
[Samant 2017] Samant, S.; Kanwal, A.; Pillai, V.; Bao, R.; Gupta, M. The histone deacetylase SIRT6 blocks myostatin expression and development of muscle atrophy (2017), Sci. Rep., 7, 11744 .
[Gao 2018] Gao, Y.; Tan, J.; Jin, J.; Ma, H.; Chen, X.; Leger, B.; Xu, J.; Spagnol, S.; Dahl, K.; Levine, A.; Liu, Y.; Lan, L. SIRT6 facilitates directional telomere movement upon oxidative damage (2018), Sci. Rep., 8, 5407 .